Activation of vari ous TLR-mediated signaling pathways leading to cytokine storm and sepsis
Tumor Necrosis Factor Inhibitors. T. V. Tregubchak, et al. Acta Naturae. 2026;18(1). PMC13135821, F3

Schematic representation of the activation of vari ous TLR-mediated signaling pathways leading to cytokine storm and sepsis. Activation of these signaling cascades induces the synthesis of pro-inflammatory cytokines (IL-1, IL-6, IL-12, IL-8, and TNF), anti-inflammatory cytokines (IL-10), and type 1 interferons. Elevated levels of these in flammatory mediators lead to cytokine storm in sepsis [44]

Text mining of the figure suggests these Homo sapiens genes: LBP, CD14, TLR6, TLR2, TLR4, TIRAP, MYD88, TRAF6, IRF5, MAPK3, MAPK6, TAB2, TLR7, TLR8, TLR3, TRAF3, IRF3, TNF
